Kinetic measurements of one enzymatic reaction
Sorghum bicolor: cyanohydrin beta-glucosyltransferase (EC 2.4.1.85), UGT85B1 (Q9SBL1). Source: The in vitro substrate regiospecificity of recombinant UGT85B1, the cyanohydrin glucosyltransferase from Sorghum bicolor (PMID 12946413).
  - forward direction; rate law Michaelis-Menten; recombinant; pH 7.5, 30 °C; concentration(unknown compound) 0.0021 mg/ml, Km(Leaf alcohol) 0.00073 M, kcat 0.03 s^-1, concentration(UDPglucose) 0.0002 M, kcat/Km(Leaf alcohol) 40 M^-1 s^-1

Reaction: UDPglucose + Leaf alcohol <-> UDP + cis-3-Hexenyl beta-D-glucoside (SABIO-RK)
MetaNetX Reaction: MNXR144399